Organism: Saccharomyces cerevisiae S288C
EC: 1.6.5.9
Location: Mitochondrion intermembrane space
General function: Involved in oxidoreductase activity
Specific function: External NADH dehydrogenase required for optimum cellular growth with a number of nonfermentable carbon sources, including ethanol. With NDE1, performes the mitochondrial oxidation of cytosolic NADH under these growth conditions. Regulates the mitochondrial glycerol-3-phosphate dehydrogenase, GUT2, also involved in cytosolic NADH oxydation

Pathways:
Oxidative phosphorylation (PW002461); Oxidative phosphorylation (ec00190)

Reactions:
NADH + Ubiquinone-6 + hydron => NAD + Ubiquinol-6

Metabolites:
Ubiquinone Q1; NAD; NADH; NAD(+); Ubiquinone-6; hydron; Ubiquinol-6

Gene Ontology:
Function: binding; nucleoside binding; purine nucleoside binding; adenyl nucleotide binding; FAD or FADH2 binding; oxidoreductase activity; catalytic activity
Process: oxidation reduction; metabolic process

References:
PMID 9169867, PMID 9733747, PMID 10781551, PMID 11502169, PMID 11713283, PMID 12032156, PMID 14576278

Protein: External NADH-ubiquinone oxidoreductase 2, mitochondrial (NDE2, YDL085W, UniProt Q07500); also called External NADH dehydrogenase 2